Glycan: IV4-alpha-Gal-Gb4Cer
KEGG glycan G11492
Also called: NOR1 antigen; (Gal)3 (GalNAc)1 (Glc)1 (Cer)1

[Properties]
Mass: 851.8 (Cer)
Composition: (Gal)3 (GalNAc)1 (Glc)1 (Cer)1

[Pathways]
Glycosphingolipid biosynthesis - globo and isoglobo series (map00603)
Metabolic pathways (map01100)

[Networks]
Blood group carbohydrate antigen biosynthesis (nt06035)

[Classification]
Lipids > SP  Sphingolipids > SP05 Neutral glycosphingolipids > SP0502 Galalpha1-4Galbeta1-4Glc- (Globo series)
Blood groups and carbohydrate antigens [br08110.html] > P1PK blood group

[Cross-references]
GlyTouCan: G33020YH
LIPIDMAPS: LMSP0502BA00
JCGGDB: JCGG-STR015591

[References]
Duk M et al. Structure of a neutral glycosphingolipid recognized by human antibodies in polyagglutinable erythrocytes from the rare NOR phenotype. J Biol Chem 276:40574-82 (2001) PMID:11504714
